Candidate Homo sapiens genes, from OCR of the figure and alias matching: PTEN, TSC2, TSC1, RHEB

Caption: PTEN may regulate autophagy by allowing for a bypass of PTEN/PRAS40 signaling in TSC2-/- cells and influence cell proliferation. PTEN could suppress the activation of mTOR and promote autophagy not only by inhibiting Akt/Rheb/mTOR pathway, but also by activating the PTEN/PRAS40 pathway.
Paper: PTEN inhibitor VO-OHpic suppresses TSC2-/- MEFs proliferation by excessively inhibiting autophagy via the PTEN/PRAS40 pathway. Wenda Wang, et al. Exp Ther Med. 2020 Jun;19(6):3565-3570. PMC7185083, F5
Pathway figure: PTEN may regulate autophagy by allowing for a bypass of PTEN/PRAS40 signaling in TSC2-/- cells and influence cell proliferation
